Pathway figure: Assembly of targeting patches and inside–out orientation of the secretory pathway
Paper: Spatial control of exocytosis. Elias T. Spiliotis, et al. Curr Opin Cell Biol. ;15(4):430-437. PMC3368606, Figure 2
Candidate Homo sapiens genes, from OCR of the figure and alias matching: SNAR-E, RHO, CDC42

Caption: Assembly of targeting patches and inside–out orientation of the secretory pathway. (a) Molecular hardware for assembly of a targeting patch. Targeting patches (SNAREs [pink], SNARE-binding proteins [purple, green], and the exocyst [yellow]) are assembled within distinct regions of the plasma membrane, as defined through the interaction of adhesion molecules (blue) with the membrane skeleton (red). Targeting patch assembly is further reinforced by cell-adhesion-activated signaling. SNARE proteins and components of the exocyst interact with Rab GTPases and other small GTP-binding proteins of the Ras superfamily (e.g. Ral and Rho [orange]). (b) Outside–in cues and inside–out orientation of the secretory pathway. Budding of vesicles from the Golgi complex (pale blue) and their transport along the cytoskeleton (orange) can be influenced by the same molecular events that trigger and reinforce the assembly of a targeting patch. Rho family GTPases (dark orange; RhoA, Rac1, Cdc42) are activated during cadherin-mediated cell–cell adhesion, and Cdc42 has been shown to influence protein export from the Golgi complex. In addition, cadherin-mediated cell adhesion induces stabilization of the microtubule minus ends; and during the formation of the immunological synapse, the MTOC (orange) is drawn vectorially to sites of cell–cell contact (dashed arrow).
